# Hydroxyacylglutathione hydrolase (Hydroxyacylglutathione hydrolase, mitochondrial, hagh, UniProt Q6P963)

Organism: Danio rerio
Cofactors: 2 Zinc (II) ion
EC: 3.1.2.6

## Function
Thiolesterase that catalyzes the hydrolysis of S-D-lactoyl-glutathione to form glutathione and D-lactic acid.

## Reactions catalysed
S-Lactoylglutathione + Water => Glutathione + D-Lactic acid